EC 1.14.12.17: nitric oxide dioxygenase (BRENDA)
Reaction: 2 nitric oxide + 2 O2 +
Synonyms: barley hemoglobin, Cygb, cytoglobin, flavoHb, flavohemoglobin, HbN, nitric oxide dioxygenase, nitric-oxide dioxygenase, NO degrading dioxygenase, NO dioxygenase, NOD, SHP, sphaeroides haem protein, VHb, Vitreoscilla hemoglobin
BRENDA pathways: non-pathway related

Gardner, P.R.; Gardner, A.M.; Martin, L.A.; Salzman, A.L. Nitric oxide dioxygenase: an enzymic function for flavohemoglobin (1998), Proc. Natl. Acad. Sci. USA, 95, 10378-10383.
Organisms: Escherichia coli
Substrates and products: NO + O2 + NAD(P)H -> NO3- + NAD(P)+ + H+
Cofactors: FAD (full activity at 0.001 mM); NADPH; O2
Activators (+): hemin (maximal activity at 0.001 mM)
Inhibitors (-): NaCN (45% of control activity with 0.025 mM, 2% with 0.25 mM); Superoxide dismutase
Specific activity: 0.015 µmol/min/mg (strain AB1157); 0.865 µmol/min/mg (mutant strain PG118)
Molecular weight: 43000 Da (SDS-PAGE)
Stability: stabilizing of activity during gel filtration by adding 10 mM NaN3

Gardner, P.R.; Costantino, G.; Salzman, A.L. Constitutive and adaptive detoxification of nitric oxide in Escherichia coli. Role of nitric-oxide dioxygenase in the protection of aconitase (1998), J. Biol. Chem., 273, 26528-26533.
Organisms: Escherichia coli
Cofactors: FAD; NADPH; O2
Inhibitors (-): NaCN (less than 15% of control activity with 25 mM after NO exposition)
Specific activity: 0.0058 µmol/min/mg (strain DH5alpha); 0.2095 µmol/min/mg (strain DH5alpha after NO-exposition)

Gardner, A.M.; Martin, L.A.; Gardner, P.R.; Dou, Y.; Olson, J.S. Steady-state and transient kinetics of Escherichia coli nitric-oxide dioxygenase (flavohemoglobin). The B10 tyrosine hydroxyl is essential for dioxygen binding and catalysis (2000), J. Biol. Chem., 275, 12581-12589.
Organisms: Escherichia coli
Substrates and products: NO + O2 + NAD(P)H -> NO3- + NAD(P)+ + H+; NO + O2 + NADH -> NO3- + NAD+
Cofactors: FAD (apparent Kd of 40 nM)
KM: 0.00011 mM for NO (at 20°C); 0.00028 mM for NO (at 37°C); 0.0032 mM for NADH (at 20°C); 0.0048 mM for NADH (at 37°C); 0.013 mM for O2 (with 0.0001 mM NO at 20°C); 0.027 mM for O2 (with 0.001 mM NO at 20°C); 0.035 mM for O2 (with 0.0001 mM NO at 37°C); 0.1 mM for O2 (with 0.001 mM NO at 37°C); 0.18 mM for NADPH (at 20°C)
kcat: 50 s-1 for NADH (per heme at 37°C); 83 s-1 for NADH (per heme at 20°C); 94 s-1 for NO (per heme at 20°C); 670 s-1 for NO (per heme at 37°C)
Names used: flavoHb; flavohemoglobin

Helmick, R.A.; Fletcher, A.E.; Gardner, A.M.; Gessner, C.R.; Hvitved, A.N.; Gustin, M.C.; Gardner, P.R. Imidazole antibiotics inhibit the nitric oxide dioxygenase function of microbial flavohemoglobin (2005), Antimicrob. Agents Chemother., 49, 1837-1843.
Organisms: Candida albicans, Escherichia coli, Saccharomyces cerevisiae
Substrates and products: NO + O2 + NADH -> NO3- + NAD+ [Escherichia coli, Saccharomyces cerevisiae, Candida albicans]
Cofactors: NADH [Escherichia coli, Saccharomyces cerevisiae, Candida albicans]
Inhibitors (-): clotrimazole [Candida albicans, Escherichia coli, Saccharomyces cerevisiae]; econazole [Candida albicans, Escherichia coli, Saccharomyces cerevisiae]; imidazole (imidazoles coordinate the heme iron atom, impair ferric heme reduction, produce uncompetitive inhibition with respect to O2 and NO and inhibit NO metabolism) [Candida albicans, Escherichia coli, Saccharomyces cerevisiae]; ketoconazole [Candida albicans, Escherichia coli, Saccharomyces cerevisiae]; miconazole (competitive with respect to O2 and NO) [Candida albicans, Escherichia coli, Saccharomyces cerevisiae]; NO (high concentrations, competition with O2, augmented by miconazole) [Candida albicans, Escherichia coli, Saccharomyces cerevisiae]
Ki: 0.00008 mM for miconazole [Escherichia coli]; 0.000225 mM for econazole [Candida albicans]; 0.00055 mM for econazole [Escherichia coli]; 0.00065 mM for clotrimazole [Candida albicans]; 0.0007 mM for miconazole [Candida albicans]; 0.0013 mM for clotrimazole [Escherichia coli]; 0.005 mM for ketoconazole [Escherichia coli]; 0.012 mM for miconazole [Saccharomyces cerevisiae]; 0.0125 mM for ketoconazole [Candida albicans]; 0.03 mM for econazole [Saccharomyces cerevisiae]; 0.05 mM for clotrimazole [Saccharomyces cerevisiae]; 0.1 mM for ketoconazole [Saccharomyces cerevisiae]
Names used: flavohemoglobin [Escherichia coli, Saccharomyces cerevisiae, Candida albicans]; NOD [Escherichia coli, Saccharomyces cerevisiae, Candida albicans]

Schmidt, K.; Mayer, B. Consumption of nitric oxide by endothelial cells: evidence for the involvement of a NAD(P)H-, flavin- and heme-dependent dioxygenase reaction (2004), FEBS Lett., 577, 199-204.
Organisms: Sus scrofa
Substrates and products: NO + O2 + NADH -> NO3- + NAD+ + H+; NO + O2 + NADPH -> NO3- + NADP+ + H+
Cofactors: NADH (slightly more potent than NADPH); NADPH
Inhibitors (-): diphenylene iodonium (0.1 mM); NaCN (1 mM); phenylhydrazine
Localisation: membrane (associated)
Source tissue: aorta (endothelial cells); endothelial cell (from aorta)

Hallstrom, C.K.; Gardner, A.M.; Gardner, P.R. Nitric oxide metabolism in mammalian cells: substrate and inhibitor profiles of a NADPH-cytochrome P450 oxidoreductase-coupled microsomal nitric oxide dioxygenase (2004), Free Radic. Biol. Med., 37, 216-228.
Organisms: Homo sapiens
Substrates and products: NO + O2 + NADPH -> NO3- + NADP+ + H+
Cofactors: NADPH
Inhibitors (-): econazole; ketoconazole; miconazole; quercetin
KM: 0.0003 mM for NO; 0.002 mM for NADPH; 0.009 mM for O2
Localisation: membrane; microsome
Source tissue: Caco-2 cell

Igamberdiev, A.U.; Seregelyes, C.; Manac'h, N.; Hill, R.D. NADH-dependent metabolism of nitric oxide in alfalfa root cultures expressing barley hemoglobin (2004), Planta, 219, 95-102.
Organisms: Hordeum vulgare
Substrates and products: NO + O2 + NADH -> NO3- + NAD+; NO + O2 + NADPH -> NO3- + NADP+
Cofactors: NADH; NADPH
Inhibitors (-): diphenylene iodonium
KM: 0.003 mM for NADPH; 0.003 mM for NADH
Localisation: cytosol
pH optimum: 7.4-8 (activity with NADH and NADPH)
Cloning: Medicago sativa root cultures expressing sense and antisense barley hemoglobin
Names used: barley hemoglobin (NAD(P)H-dependent NO dioxygenase-like activity is connected with the function of a plant class 1 hemoglobin)

Lama, A.; Pawaria, S.; Dikshit, K.L. Oxygen binding and NO scavenging properties of truncated hemoglobin, HbN, of Mycobacterium smegmatis (2006), FEBS Lett., 580, 4031-4041.
Organisms: Mycolicibacterium smegmatis
Subunits: homodimer (2 * 12800, SDS-PAGE)
Molecular weight: 12800 Da (2 * 12800, SDS-PAGE); 25000 Da (SDS-PAGE)
Cloning: expressed in Escherichia coli strain JM109
Purification: DEAE-Sepharose CL4B column chromatography and Superdex 75 column gel filtration
Names used: HbN; NOD

Gardner, P.R.; Gardner, A.M.; Brashear, W.T.; Suzuki, T.; Hvitved, A.N.; Setchell, K.D.; Olson, J.S. Hemoglobins dioxygenate nitric oxide with high fidelity (2006), J. Inorg. Biochem., 100, 542-550.
Organisms: Escherichia coli
Substrates and products: NO + O2 + NAD(P)H -> NO3- + NAD(P)+ + H+
Cofactors: NAD(P)H
Names used: flavohemoglobin; NOD

Gardner, P.R. Nitric oxide dioxygenase function and mechanism of flavohemoglobin, hemoglobin, myoglobin and their associated reductases (2005), J. Inorg. Biochem., 99, 247-266.
Organisms: Bacillus subtilis, Cupriavidus necator, Deinococcus radiodurans, Escherichia coli, Klebsiella pneumoniae, Pseudomonas aeruginosa, Saccharomyces cerevisiae, Salmonella enterica subsp. enterica serovar Typhimurium
Substrates and products: NO + O2 + NAD(P)H -> NO3- + NAD(P)+ + H+ [Salmonella enterica subsp. enterica serovar Typhimurium, Bacillus subtilis, Escherichia coli, Saccharomyces cerevisiae, Pseudomonas aeruginosa, Klebsiella pneumoniae, Cupriavidus necator, Deinococcus radiodurans]
Cofactors: FAD [Salmonella enterica subsp. enterica serovar Typhimurium, Bacillus subtilis, Escherichia coli, Saccharomyces cerevisiae, Pseudomonas aeruginosa, Klebsiella pneumoniae, Cupriavidus necator, Deinococcus radiodurans]; NADH [Salmonella enterica subsp. enterica serovar Typhimurium, Bacillus subtilis, Escherichia coli, Saccharomyces cerevisiae, Pseudomonas aeruginosa, Klebsiella pneumoniae, Cupriavidus necator, Deinococcus radiodurans]
Inhibitors (-): clotrimazole [Bacillus subtilis, Cupriavidus necator, Deinococcus radiodurans, Escherichia coli, Klebsiella pneumoniae, Pseudomonas aeruginosa, Saccharomyces cerevisiae, Salmonella enterica subsp. enterica serovar Typhimurium]; CO [Bacillus subtilis, Cupriavidus necator, Deinococcus radiodurans, Escherichia coli, Klebsiella pneumoniae, Pseudomonas aeruginosa, Saccharomyces cerevisiae, Salmonella enterica subsp. enterica serovar Typhimurium]; econazole [Bacillus subtilis, Cupriavidus necator, Deinococcus radiodurans, Escherichia coli, Klebsiella pneumoniae, Pseudomonas aeruginosa, Saccharomyces cerevisiae, Salmonella enterica subsp. enterica serovar Typhimurium]; ketoconazol [Bacillus subtilis, Cupriavidus necator, Deinococcus radiodurans, Escherichia coli, Klebsiella pneumoniae, Pseudomonas aeruginosa, Saccharomyces cerevisiae, Salmonella enterica subsp. enterica serovar Typhimurium]; miconazole [Bacillus subtilis, Cupriavidus necator, Deinococcus radiodurans, Escherichia coli, Klebsiella pneumoniae, Pseudomonas aeruginosa, Saccharomyces cerevisiae, Salmonella enterica subsp. enterica serovar Typhimurium]
Names used: flavohemoglobin (flavoHb) [Salmonella enterica subsp. enterica serovar Typhimurium, Bacillus subtilis, Escherichia coli, Saccharomyces cerevisiae, Pseudomonas aeruginosa, Klebsiella pneumoniae, Cupriavidus necator, Deinococcus radiodurans]; NOD [Salmonella enterica subsp. enterica serovar Typhimurium, Bacillus subtilis, Escherichia coli, Saccharomyces cerevisiae, Pseudomonas aeruginosa, Klebsiella pneumoniae, Cupriavidus necator, Deinococcus radiodurans]

Mishina, T.E.; Lamb, C.; Zeier, J. Expression of a nitric oxide degrading enzyme induces a senescence programme in Arabidopsis (2007), Plant Cell Environ., 30, 39-52.
Organisms: Arabidopsis thaliana
Substrates and products: NO + O2 + NADH -> NO3- + NAD+
Cofactors: NADH
Source tissue: leaf
Names used: NO degrading dioxygenase; NOD

Mowat, C.G.; Gazur, B.; Campbell, L.P.; Chapman, S.K. Flavin-containing heme enzymes (2010), Arch. Biochem. Biophys., 493, 37-52.
Organisms: Cupriavidus necator, Escherichia coli, Saccharomyces cerevisiae
Protein: hmp (P39662) [Cupriavidus necator]; hmp (P24232) [Escherichia coli]
Natural substrates and products: nitric oxide + O2 + NAD(P)H -> nitrate + NAD(P)+ + H+ [Saccharomyces cerevisiae, Escherichia coli, Cupriavidus necator]
Cofactors: flavin [Saccharomyces cerevisiae, Escherichia coli, Cupriavidus necator]; heme [Saccharomyces cerevisiae, Escherichia coli, Cupriavidus necator]; NADH [Saccharomyces cerevisiae, Escherichia coli, Cupriavidus necator]; NADPH [Saccharomyces cerevisiae, Escherichia coli, Cupriavidus necator]
Inhibitors (-): carbon monoxide (competitive inhibition) [Cupriavidus necator, Escherichia coli, Saccharomyces cerevisiae]
Ki: for carbon monoxide (Ki value less than 1 microM) [Saccharomyces cerevisiae, Escherichia coli, Cupriavidus necator]
KM: 0.06 mM for O2 (apparent KM) [Saccharomyces cerevisiae]; 0.08 mM for O2 (apparent KM) [Cupriavidus necator]; 0.09 mM for O2 (apparent KM) [Escherichia coli]
Names used: flavohemoglobin [Saccharomyces cerevisiae, Escherichia coli, Cupriavidus necator]; nitric oxide dioxygenase [Saccharomyces cerevisiae, Escherichia coli, Cupriavidus necator]

Li, B.R.; Anderson, J.L.; Mowat, C.G.; Miles, C.S.; Reid, G.A.; Chapman, S.K. Rhodobacter sphaeroides haem protein: a novel cytochrome with nitric oxide dioxygenase activity (2008), Biochem. Soc. Trans., 36, 992-995.
Organisms: Cereibacter sphaeroides
Substrates and products: it is shown that the oxyferrous form, SHP2+-O2, reacts rapidly with NO to produce nitrate, whereas SHP2+-NO reacts with superoxide with the same product formed
Cofactors: cytochrome; heme
Temperature optimum: 10 °C (stopped-flow experiments)
Names used: nitric oxide dioxygenase; SHP; sphaeroides haem protein

Kaur, R.; Ahuja, S.; Anand, A.; Singh, B.; Stark, B.C.; Webster, D.A.; Dikshit, K.L. Functional implications of the proximal site hydrogen bonding network in Vitreoscilla hemoglobin (VHb): role of Tyr95 (G5) and Tyr126 (H12) (2008), FEBS Lett., 582, 3494-3500.
Organisms: Vitreoscilla
Cofactors: flavin; heme
Specific activity: 0.02 nmol of NO heme-1 s-1, Escherichia coli RB9096; 0.04 nmol of NO heme-1 s-1, Escherichia coli RB9096, VHb mutant Y95F; 0.05 nmol of NO heme-1 s-1, Escherichia coli RB9096, VHb mutant Y95L; 0.61 nmol of NO heme-1 s-1, Escherichia coli RB9096, VHb wild-type; 0.86 nmol of NO heme-1 s-1, Escherichia coli RB9096, VHb mutant Y126F; 0.94 nmol of NO heme-1 s-1, Escherichia coli RB9096, VHb mutant Y126L
Variants: Y126F (mutant, displays little change in oxygen affinity indicating a crucial role of Tyr95 in protein function); Y126L (mutant, displays little change in oxygen affinity indicating a crucial role of Tyr95 in protein function); Y95F (mutant, enzyme shows no stable oxyform and nitric oxide dioxygenase activity); Y95L (mutant, enzyme shows no stable oxyform and nitric oxide dioxygenase activity)
Cloning: plasmids pUC8 or pNKD1 are utilized for wild-type VHb expression in Escherichia coli JM109, DH5alpha and YCM10 cells, for cloning of the mutants the plasmid pVDX18 is used
Names used: nitric oxide dioxygenase; NOD; VHb; Vitreoscilla hemoglobin

Schopfer, M.P.; Mondal, B.; Lee, D.H.; Sarjeant, A.A.; Karlin, K.D. Heme/O2/*NO nitric oxide dioxygenase (NOD) reactivity: phenolic nitration via a putative heme-peroxynitrite intermediate (2009), J. Am. Chem. Soc., 131, 11304-11305.
Organisms: Escherichia coli, Mammalia
Natural substrates and products: NO + O2 + e- -> NO3- [Mammalia, Escherichia coli]
Cofactors: heme [Mammalia, Escherichia coli]
Names used: nitric oxide dioxygenase (the chemistry of a synthetic oxy-heme is reported, which exhibits NOD reactivity, where the intermediacy of a peroxynitrite species is implicated) [Mammalia, Escherichia coli]; NOD [Mammalia, Escherichia coli]

Gardner, A.M.; Cook, M.R.; Gardner, P.R. Nitric-oxide dioxygenase function of human cytoglobin with cellular reductants and in rat hepatocytes (2010), J. Biol. Chem., 285, 23850-23857.
Organisms: Homo sapiens
Substrates and products: 2 nitric oxide + 2 O2 + NADPH -> 2 nitrate + NADP+ + H+ (via an Cygb-NOD intermediate, putative ascorbate-binding site in Cygb, overview)
Cofactors: NADPH
Activators (+): ascorbate (stimulates NOD activity, reduces the oxidized Cygb-NOD intermediate with a second order rate of 1000 M/s, Km is 0.25 mM); cytochrome b5 (stimulates NOD activity, reduces the oxidized Cygb-NOD intermediate with a second order rate of 3 x 1000000 M/s, Km is 0.3 mM)
Inhibitors (-): CO (a competitive inhibitor); cyanide (causes slow inactivation); anions competitively inhibit activity. Increasing the sodium phosphate concentration or including sodium phosphate or NaCl in a 25 mM sodium citrate buffer also competitively inhibits the activity and increases the Km value of ascorbate
KM: Michaelis-Menten behavior of the Cygb-NOD activity with ascorbate; 0.00002 mM for O2 (pH 7.0, 37°C); 0.00004 mM for nitric oxide (pH 7.0, 37°C)
Function: the enzyme is distinct from the microsomal NOD activity
Source tissue: hepatocyte; liver
pH optimum: 7 (assay at)
Temperature optimum: 37 °C (assay at)
Cloning: functional expression of human cytoglobin in rat hepatocytes and effects on the cell NO metabolism, overview. Expression in Escherichia coli strain BL21(DE3)
Names used: Cygb; cytoglobin; nitric-oxide dioxygenase; NO dioxygenase; NOD

Forrester, M.T.; Eyler, C.E.; Rich, J.N. Bacterial flavohemoglobin: a molecular tool to probe mammalian nitric oxide biology (2011), Biotechniques, 50, 41-45.
Organisms: Escherichia coli
Function: physiological function (heterologous expression within a lentiviral delivery system results in markedly increased NADPH consumption, which is dependent on the addition of exogenous NO. Expression does not exhibit any noticeable toxicity or growth suppression in several tested mammalian cell types. Flavohemoglobin metabolizes endogenously synthesized NO to NO3- in mammalian cells without affecting NO synthesis itself)
Cloning: heterologous expression within a lentiviral delivery system
Application: analysis (heterologous expression of Escherichia coli flavohemoglobin within a lentiviral delivery system boosts endogenous cellular consumption of NO, thus providing a simple and efficacious approach to studying mammalian NO-biology)

Yokoyama, A.; Han, J.E.; Cho, J.; Kubo, M.; Ogura, T.; Siegler, M.A.; Karlin, K.D.; Nam, W. Chromium(IV)-peroxo complex formation and its nitric oxide dioxygenase reactivity (2012), J. Am. Chem. Soc., 134, 15269-15272.
Organisms: synthetic construct
Substrates and products: reaction of the [CrII(12-N-tetramethylated cyclam ligand)]2+ complex with O2 and NO. The starting Cr(II) complex [CrII(12-N-tetramethylated cyclam)(Cl)]+ reacts with O2 or NO to produce a Cr(IV)-peroxo complex , [CrIV(12-N-tetramethylated cyclam)(O2)(Cl)]+ or a Cr(II)-nitrosyl complex which reacts with NO to give a Cr(III)-nitrato complex, which is most likely formed through a Cr(III)-peroxynitrite intermediate and involving atypical metal ion reduction chemistry

Thakur, N.; Gupta, S.; Hade, M.D.; Dikshit, K.L. Type I flavohemoglobin of Mycobacterium smegmatis is a functional nitric oxide dioxygenase (2014), IUBMB Life, 66, 396-404 .
Organisms: Mycolicibacterium smegmatis, Mycolicibacterium smegmatis mc(2)155 / ATCC 700084
Natural substrates and products: nitric oxide + O2 + NADH -> nitrate + NAD+ + H+ [Mycolicibacterium smegmatis, Mycolicibacterium smegmatis mc(2)155 / ATCC 700084]; nitric oxide + O2 + NADPH -> nitrate + NADP+ + H+ [Mycolicibacterium smegmatis, Mycolicibacterium smegmatis mc(2)155 / ATCC 700084]
Cofactors: FAD [Mycolicibacterium smegmatis]; heme [Mycolicibacterium smegmatis]; NADH (the enzyme shows preference for NADH over NADPH) [Mycolicibacterium smegmatis]; NADPH (the enzyme shows preference for NADH over NADPH) [Mycolicibacterium smegmatis]
Expression: up-regulated (the level of enzyme transcript increases significantly in the presence of acidified nitrite) [Mycolicibacterium smegmatis]
Subunits: x * 44000, SDS-PAGE [Mycolicibacterium smegmatis]
Cloning: expressed in Escherichia coli BL21(DE3) cells [Mycolicibacterium smegmatis]
Purification: metal affinity chromatography [Mycolicibacterium smegmatis]
Names used: FHb1 [Mycolicibacterium smegmatis]; NO dioxygenase [Mycolicibacterium smegmatis]; NOD [Mycolicibacterium smegmatis]; type I flavohemoglobin [Mycolicibacterium smegmatis]

Carabet, L.A.; Guertin, M.; Laguee, P.; Lamoureux, G. Mechanism of the nitric oxide dioxygenase reaction of Mycobacterium tuberculosis hemoglobin N (2017), J. Phys. Chem. B, 121, 8706-8718 .
Organisms: Mycobacterium tuberculosis
Natural substrates and products: nitric oxide + O2 + NADH -> nitrate + NAD+ + H+; nitric oxide + O2 + NADPH -> nitrate + NADP+ + H+
Cofactors: heme; NAD+; NADH; NADP+; NADPH
Names used: HbN; hemoglobin N; NOD